MNXR123326: reaction in the MetaNetX namespace

Reaction: NH4(+) + a 2-oxo acid + 2 e(-) = a D-alpha-amino acid + H2O
Not balanced or not checked.

The same reaction in each source database:
- MetaCyc RXN0-6678: a 2-oxo carboxylate + ammonium + 2 E- + 2 H+ => a D-amino acid + H2O
